3alpha-hydroxy bile acid-CoA-ester 3-dehydrogenase
EC 1.1.1.395
Class: Oxidoreductases > Acting on the CH-OH group of donors > With NAD+ or NADP+ as acceptor
Systematic name: 3alpha-hydroxy-bile-acid-CoA-ester:NAD+ 3-oxidoreductase
Also called: baiA1 (gene name); baiA2 (gene name); baiA3 (gene name)

Reaction:
a 3alpha-hydroxy bile acid CoA ester + NAD+ = a 3-oxo bile acid CoA ester + NADH + H+

Substrates:
3alpha-hydroxy bile acid CoA ester; NAD+

Products:
3-oxo bile acid CoA ester; NADH; H+

Pathways:
Secondary bile acid biosynthesis (map00121)

Comment:
This bacterial enzyme is involved in the 7-dehydroxylation process associated with bile acid degradation. The enzyme has very little activity with unconjugated bile acid substrates. It has similar activity with choloyl-CoA, chenodeoxycholoyl-CoA, deoxycholoyl-CoA, and lithocholoyl-CoA.

Orthologs:
3alpha-hydroxy bile acid-CoA-ester 3-dehydrogenase (baiA, K15869)

History:
EC 1.1.1.395 created 2016

References:
Mallonee DH et al. Expression in Escherichia coli and characterization of a bile acid-inducible 3 alpha-hydroxysteroid dehydrogenase from Eubacterium sp. strain VPI 12708. Curr Microbiol 30:259-63 (1995) PMID:7766153
Bhowmik S et al. Structural and functional characterization of BaiA, an enzyme involved in secondary bile acid synthesis in human gut microbe. Proteins 82:216-29 (2014) PMID:23836456
